Benzoate degradation in Shigella flexneri 5 str. 8401
Subsystem of iSFV_1184, a genome-scale metabolic model of Shigella flexneri 5 str. 8401. It holds 1 reaction and 1 gene.

reaction | equation | compartment | EC | gene rule | PMID
3OXCOAT: 3-oxoadipyl-CoA thiolase | CoA + 3-Oxoadipyl-CoA -> Acetyl-CoA + Succinyl-CoA | cytosol | 2.3.1.16, 2.3.1.174 | yqeF | -